iEKO11_1354: Anaplerotic Reactions
Organism: Escherichia coli KO11FL
8 reactions and 10 genes.

- Isocitrate -> Glyoxylate + Succinate in the cytosol. Isocitrate lyase (EC 4.1.3.1), encoded by EKO11_4310.
- Acetyl-CoA + Glyoxylate + H2O -> Coenzyme A + H+ + L-Malate in the cytosol. Malate synthase (EC 2.3.3.9), encoded by EKO11_4311 or EKO11_0745.
- L-Malate + Nicotinamide adenine dinucleotide -> CO2 + Nicotinamide adenine dinucleotide - reduced + Pyruvate in the cytosol. Malic enzyme (NAD) (EC 1.1.1.38, 1.1.1.39), encoded by EKO11_2341.
- L-Malate + Nicotinamide adenine dinucleotide phosphate -> CO2 + Nicotinamide adenine dinucleotide phosphate - reduced + Pyruvate in the cytosol. Malic enzyme (NADP) (EC 1.1.1.40), encoded by EKO11_1275.
- H2O + Diphosphate -> H+ + 2 Phosphate in the cytosol. Inorganic diphosphatase (EC 3.6.1.1), encoded by EKO11_1025 or EKO11_4084 or EKO11_1232.
- H2O + Inorganic triphosphate -> H+ + Phosphate + Diphosphate in the cytosol. Inorganic triphosphatase (EC 3.6.1.25), encoded by EKO11_1232 or EKO11_1025.
- CO2 + H2O + Phosphoenolpyruvate -> H+ + Oxaloacetate + Phosphate in the cytosol. Phosphoenolpyruvate carboxylase (EC 4.1.1.31), encoded by EKO11_4356.
- ATP + Oxaloacetate -> ADP + CO2 + Phosphoenolpyruvate in the cytosol. Phosphoenolpyruvate carboxykinase (EC 4.1.1.49), encoded by EKO11_0342.

Genes: EKO11_4310, EKO11_2341, EKO11_1275, EKO11_4311, EKO11_0745, EKO11_1025, EKO11_4084, EKO11_1232, EKO11_4356, EKO11_0342